LBQ657
Mus musculus, Comparative Toxicogenomics Database, MeSH C000609743

LBQ657 affects the metabolism of protein:
- Agt (PMID 27649628)

Interactions in context:
- [LBQ657 affects the metabolism of AGT protein] which results in decreased abundance of angiotensin I (1-7) (PMID 27649628)
